One subsystem of Koduru2022 - Lactococcus lactis subsp. cremoris NZ9000 (BioModels MODEL2210190009), a genome-scale metabolic model of Lactococcus cremoris subsp. cremoris NZ9000: 81 reactions and 16 genes.

reaction | equation | compartment | EC | gene rule | PMID
fatty-acyl-ACP hydrolase | H2O + Cis-tetradec-7-enoyl-[acyl-carrier protein] (n-C14:1) => acyl carrier protein + H + tetradecenoate (n-C14:1) | cytoplasm | 3.1.2.14 | COBRAProtein602 | -
Acetyl CoA ACP transacylase | acyl carrier protein + Acetyl_CoA <=> Acetyl_ACP + Coenzyme_A | cytoplasm | 2.3.1.38 | COBRAProtein25 | -
Acyl-[acyl-carrier-protein]:malonyl-[acyl-carrier-protein] C-acyltransferase (decarboxylating) | Acetyl_ACP + H + Malonyl acyl carrier protein => acyl carrier protein + Acetoacetyl acyl carrier protein + CO2 | cytoplasm | 2.3.1.41 | COBRAProtein25 or COBRAProtein363 | -
Malonyl CoAacyl carrier protein S malonyltransferase | acyl carrier protein + Malonyl_CoA => Coenzyme_A + Malonyl acyl carrier protein | cytoplasm | 2.3.1.39 | COBRAProtein352 | -
fatty-acid--CoA ligase (decanoate) | ATP [cytoplasm] + Coenzyme_A [cytoplasm] + Decanoate (n-C10:0) [extracellular] => AMP [cytoplasm] + Decanoyl-CoA (n-C10:0CoA) [cytoplasm] + Diphosphate [cytoplasm] | several | 6.2.1.3 | COBRAProtein526 | -
Pseudo rxn for FA acyl transfer | acyl carrier protein + Decanoyl-CoA (n-C10:0CoA) => Coenzyme_A + Decanoyl acyl carrier protein | cytoplasm | - | - | -
fatty-acid--CoA ligase (dodecanoate) | ATP [cytoplasm] + Coenzyme_A [cytoplasm] + Dodecanoate (n-C12:0) [extracellular] => AMP [cytoplasm] + Dodecanoyl-CoA (n-C12:0CoA) [cytoplasm] + Diphosphate [cytoplasm] | several | 6.2.1.3 | COBRAProtein526 | -
Pseudo rxn for FA acyl transfer | acyl carrier protein + Dodecanoyl-CoA (n-C12:0CoA) => Coenzyme_A + Dodecanoyl acyl carrier protein | cytoplasm | - | - | -
fatty-acid--CoA ligase (tetradecanoate) | ATP [cytoplasm] + Coenzyme_A [cytoplasm] + ttdca [extracellular] => AMP [cytoplasm] + myrscoa [cytoplasm] + Diphosphate [cytoplasm] | several | 6.2.1.3 | COBRAProtein526 | -
Pseudo rxn for FA acyl transfer | acyl carrier protein + myrscoa => Coenzyme_A + Tetradecanoyl acyl carrier protein | cytoplasm | - | - | -
fatty-acid--CoA ligase (hexadecanoate) | ATP [cytoplasm] + Coenzyme_A [cytoplasm] + Hexadecanoate (n-C16:0) [extracellular] => AMP [cytoplasm] + palmcoa [cytoplasm] + Diphosphate [cytoplasm] | several | 6.2.1.3 | COBRAProtein526 | -
Pseudo rxn for FA acyl transfer | acyl carrier protein + palmcoa => Coenzyme_A + Hexadecanoyl acyl carrier protein | cytoplasm | - | - | -
fatty-acid--CoA ligase (hexadecenoate) | ATP [cytoplasm] + Coenzyme_A [cytoplasm] + Hexadecenoate (n-C16:1) [extracellular] => AMP [cytoplasm] + Hexadecenoyl-CoA (n-C16:1CoA) [cytoplasm] + Diphosphate [cytoplasm] | several | 6.2.1.3 | COBRAProtein526 | -
Pseudo rxn for FA acyl transfer | acyl carrier protein + Hexadecenoyl-CoA (n-C16:1CoA) => Coenzyme_A + Hexadecanoyl acyl carrier protein | cytoplasm | - | - | -
fatty-acid--CoA ligase (octadecanoate) | ATP [cytoplasm] + Coenzyme_A [cytoplasm] + ocdca [extracellular] => AMP [cytoplasm] + ocdcacoa [cytoplasm] + Diphosphate [cytoplasm] | several | 6.2.1.3 | COBRAProtein526 | -
Pseudo rxn for FA acyl transfer | acyl carrier protein + ocdcacoa => Coenzyme_A + Octadecanoyl acyl carrier protein | cytoplasm | - | - | -
fatty-acid--CoA ligase (octadecenoate) | ATP [cytoplasm] + Coenzyme_A [cytoplasm] + ocdcea [extracellular] => AMP [cytoplasm] + octe(9)coa [cytoplasm] + Diphosphate [cytoplasm] | several | 6.2.1.3 | COBRAProtein526 | -
Pseudo rxn for FA acyl transfer | acyl carrier protein + octe(9)coa => cis Octadec 2 enoyl acyl carrier protein + Coenzyme_A | cytoplasm | - | - | -
Fatty acid enoyl isomerase FabM reaction 181 | trans Octadec 2 enoyl acyl carrier protein <=> cis Octadec 2 enoyl acyl carrier protein | cytoplasm | - | - | -
fatty-acid-CoA ligase (octanoate transport via vectoral Co-A coupling) | ATP [cytoplasm] + Coenzyme_A [cytoplasm] + octa [extracellular] => AMP [cytoplasm] + occoa [cytoplasm] + Diphosphate [cytoplasm] | several | 6.2.1.3 | COBRAProtein526 | -
Pseudo rxn for FA acyl transfer | acyl carrier protein + occoa => Coenzyme_A + Octanoyl acyl carrier protein | cytoplasm | - | - | -
Octanoyl acyl carrier proteinmalonyl acyl carrier protein C acyltransferase decarboxylating | H + Malonyl acyl carrier protein + Octanoyl acyl carrier protein => 3 Oxodecanoyl acyl carrier protein + acyl carrier protein + CO2 | cytoplasm | 2.3.1.41 | COBRAProtein363 | -
3R 3 Hydroxydecanoyl acyl carrier proteinNADP oxidoreductase | 3 Oxodecanoyl acyl carrier protein + H + Nicotinamide adenine dinucleotide phosphate reduced => 3R 3 Hydroxydecanoyl acyl carrier protein + NADP+ | cytoplasm | 1.1.1.100 | COBRAProtein307 or COBRAProtein308 | -
3R 3 Hydroxybutanoyl acyl carrier protein hydro lyase | 3R 3 Hydroxydecanoyl acyl carrier protein => H2O + trans Dec 2 enoyl acyl carrier protein | cytoplasm | 4.2.1.60 | COBRAProtein305 or COBRAProtein306 | -
Decanoyl acyl carrier proteinmalonyl CoA C acyltransferase | H + Nicotinamide adenine dinucleotide reduced + trans Dec 2 enoyl acyl carrier protein => Decanoyl acyl carrier protein + NAD+ | cytoplasm | 1.3.1.9 | COBRAProtein119 | -
Decanoyl acyl carrier proteinmalonyl acyl carrier protein C acyltransferase | Decanoyl acyl carrier protein + H + Malonyl acyl carrier protein => 3 Oxododecanoyl acyl carrier protein + acyl carrier protein + CO2 | cytoplasm | 2.3.1.41 | COBRAProtein363 | -
3R 3 Hydroxydodecanoyl acyl carrier proteinNADP oxidoreductase | 3 Oxododecanoyl acyl carrier protein + H + Nicotinamide adenine dinucleotide phosphate reduced => R 3 Hydroxydodecanoyl acyl carrier protein + NADP+ | cytoplasm | 1.1.1.100 | COBRAProtein307 or COBRAProtein308 | -
3R 3 Hydroxybutanoyl acyl carrier protein hydro lyase | R 3 Hydroxydodecanoyl acyl carrier protein => H2O + trans Dodec 2 enoyl acyl carrier protein | cytoplasm | 4.2.1.61 | COBRAProtein305 or COBRAProtein306 | -
Dodecanoyl acyl carrier protein malonyl CoA C acyltransferase | H + Nicotinamide adenine dinucleotide reduced + trans Dodec 2 enoyl acyl carrier protein => Dodecanoyl acyl carrier protein + NAD+ | cytoplasm | 1.3.1.9 | COBRAProtein119 | -
Dodecanoyl acyl carrier proteinmalonyl acyl carrier protein C acyltransferase | Dodecanoyl acyl carrier protein + H + Malonyl acyl carrier protein => 3 Oxotetradecanoyl acyl carrier protein + acyl carrier protein + CO2 | cytoplasm | 2.3.1.41 | COBRAProtein363 | -
3R 3 Hydroxytetradecanoyl acyl carrier proteinNADP oxidoreductase | 3 Oxotetradecanoyl acyl carrier protein + H + Nicotinamide adenine dinucleotide phosphate reduced => 3R 3 Hydroxytetradecanoyl acyl carrier protein + NADP+ | cytoplasm | 1.1.1.100 | COBRAProtein307 or COBRAProtein308 | -
3R 3 Hydroxypalmitoyl acyl carrier protein hydro lyase | 3R 3 Hydroxytetradecanoyl acyl carrier protein => H2O + trans Tetradec 2 enoyl acyl carrier protein | cytoplasm | 4.2.1.61 | COBRAProtein305 or COBRAProtein306 | -
Fatty acid enoyl isomerase FabM reaction | trans Tetradec 2 enoyl acyl carrier protein <=> cis Tetradec 2 enoyl acyl carrier protein | cytoplasm | - | - | -
Tetradecanoyl acyl carrier proteinmalonyl CoA C acyltransferase | H + Nicotinamide adenine dinucleotide reduced + trans Tetradec 2 enoyl acyl carrier protein => Tetradecanoyl acyl carrier protein + NAD+ | cytoplasm | 1.3.1.9 | COBRAProtein119 | -
Tetradecanoyl acyl carrier proteinmalonyl acyl carrier protein C acyltransferase | H + Malonyl acyl carrier protein + Tetradecanoyl acyl carrier protein => 3 Oxohexadecanoyl acp + acyl carrier protein + CO2 | cytoplasm | 2.3.1.41 | COBRAProtein363 | -
3R 3 Hydroxypalmitoyl acyl carrier proteinNADP oxidoreductase | 3 Oxohexadecanoyl acp + H + Nicotinamide adenine dinucleotide phosphate reduced => 3R 3 Hydroxypalmitoyl acyl carrier protein + NADP+ | cytoplasm | 1.1.1.100 | COBRAProtein307 or COBRAProtein308 | -
3R 3 Hydroxypalmitoyl acyl carrier protein hydro lyase | 3R 3 Hydroxypalmitoyl acyl carrier protein => H2O + trans Hexadec 2 enoyl acyl carrier protein | cytoplasm | 4.2.1.61 | COBRAProtein306 or COBRAProtein305 | -
Fatty acid enoyl isomerase FabM reaction | trans Hexadec 2 enoyl acyl carrier protein <=> cis Hexadec 2 enoyl acyl carrier protein | cytoplasm | - | - | -
Hexadecanoyl acyl carrier proteinmalonyl CoA C acyltransferase | H + Nicotinamide adenine dinucleotide reduced + trans Hexadec 2 enoyl acyl carrier protein => NAD+ + Hexadecanoyl acyl carrier protein | cytoplasm | 1.3.1.9 | COBRAProtein119 | -
Hexadecanoyl acyl carrier proteinmalonyl acyl carrier protein C acyltransferase | H + Malonyl acyl carrier protein + Hexadecanoyl acyl carrier protein => 3 Oxooctadecanoyl acp + acyl carrier protein + CO2 | cytoplasm | 2.3.1.41 | COBRAProtein363 | -
3R 3 Hydroxyoctadecanoyl acyl carrier proteinNADP oxidoreductase | 3 Oxooctadecanoyl acp + H + Nicotinamide adenine dinucleotide phosphate reduced => 3R 3 Hydroxyoctadecanoyl acyl carrier protein + NADP+ | cytoplasm | 1.1.1.100 | COBRAProtein307 or COBRAProtein308 | -
3R 3 Hydroxyoctadecanoyl acyl carrier protein hydro lyase | 3R 3 Hydroxyoctadecanoyl acyl carrier protein => H2O + trans Octadec 2 enoyl acyl carrier protein | cytoplasm | 4.2.1.61 | COBRAProtein306 or COBRAProtein305 | -
Octadecanoyl acyl carrier proteinmalonyl CoA C acyltransferase | H + Nicotinamide adenine dinucleotide reduced + trans Octadec 2 enoyl acyl carrier protein => NAD+ + Octadecanoyl acyl carrier protein | cytoplasm | 1.3.1.9 | COBRAProtein119 | -
fatty-acyl-ACP hydrolase | H2O + Hexadecanoyl acyl carrier protein => acyl carrier protein + H + Hexadecanoate (n-C16:0) | cytoplasm | 3.1.2.14 | COBRAProtein602 | -
fatty-acyl-ACP hydrolase | H2O + Tetradecanoyl acyl carrier protein => acyl carrier protein + H + tetradecanoate (n-C14:0) | cytoplasm | 3.1.2.14 | COBRAProtein602 | -
fatty-acyl-ACP hydrolase | Dodecanoyl acyl carrier protein + H2O => acyl carrier protein + Dodecanoate (n-C12:0) + H | cytoplasm | 3.1.2.14 | COBRAProtein602 | -
fatty-acyl-ACP hydrolase | Decanoyl acyl carrier protein + H2O => acyl carrier protein + Decanoate (n-C10:0) + H | cytoplasm | 3.1.2.14 | COBRAProtein602 | -
fatty-acyl-ACP hydrolase | H2O + Octanoyl acyl carrier protein => acyl carrier protein + H + octanoate (n-C8:0) | cytoplasm | 3.1.2.14 | COBRAProtein602 | -
fatty-acyl-ACP hydrolase | H2O + Hexadecanoyl acyl carrier protein => acyl carrier protein + H + Hexadecenoate (n-C16:1) | cytoplasm | 3.1.2.14 | COBRAProtein602 | -
3-oxoacyl-[acyl-carrier-protein] synthase (n-C18:1) | H + Hexadecanoyl acyl carrier protein + Malonyl acyl carrier protein => 3ococtd9eACP + acyl carrier protein + CO2 | cytoplasm | 2.3.1.41 | COBRAProtein25 or COBRAProtein363 | -
3-oxoacyl-[acyl-carrier-protein] reductase (n-C18:1) | 3ococtd9eACP + H + Nicotinamide adenine dinucleotide phosphate reduced => 3hcoctd9eACP + NADP+ | cytoplasm | 1.1.1.100 | COBRAProtein308 or COBRAProtein307 | -
3-hydroxyacyl-[acyl-carrier-protein] dehydratase (n-C18:1) | 3hcoctd9eACP => H2O + t3c9octdeACP | cytoplasm | 4.2.1.61 | COBRAProtein305 | -
3-oxoacyl-[acyl-carrier-protein] synthase (n-C18:1) | H + Hexadecanoyl acyl carrier protein + Malonyl acyl carrier protein => 3-oxo-cis-vacc-11-enoyl-[acyl-carrier protein] + acyl carrier protein + CO2 | cytoplasm | 2.3.1.41 | COBRAProtein25 or COBRAProtein363 | -
3-oxoacyl-[acyl-carrier-protein] reductase (n-C18:1) | 3-oxo-cis-vacc-11-enoyl-[acyl-carrier protein] + H + Nicotinamide adenine dinucleotide phosphate reduced => (R)-3-hydroxy-cis-vacc-11-enoyl-[acyl-carrier protein] + NADP+ | cytoplasm | 1.1.1.100 | COBRAProtein308 or COBRAProtein307 | -
3-hydroxyacyl-[acyl-carrier-protein] dehydratase (n-C18:1) | (R)-3-hydroxy-cis-vacc-11-enoyl-[acyl-carrier protein] => H2O + Trans-3-cis-11-vacceoyl-[acyl-carrier protein] | cytoplasm | 4.2.1.59 | COBRAProtein305 | -
beta ketoacyl ACP synthase III | Acetyl_CoA + H + Malonyl acyl carrier protein => Acetoacetyl acyl carrier protein + CO2 + Coenzyme_A | cytoplasm | 2.3.1.41 | - | -
3R 3 Hydroxybutanoyl acyl carrier proteinNADP oxidoreductase | Acetoacetyl acyl carrier protein + H + Nicotinamide adenine dinucleotide phosphate reduced => 3R 3 Hydroxybutanoyl acyl carrier protein + NADP+ | cytoplasm | 1.1.1.100 | COBRAProtein307 or COBRAProtein308 | -
3R 3 Hydroxybutanoyl acyl carrier protein hydro lyase | 3R 3 Hydroxybutanoyl acyl carrier protein => But 2 enoyl acyl carrier protein + H2O | cytoplasm | 4.2.1.58 | COBRAProtein305 or COBRAProtein306 | -
Butyryl acyl carrier proteinmalonyl CoA C acyltransferase | But 2 enoyl acyl carrier protein + H + Nicotinamide adenine dinucleotide reduced => Butyryl acyl carrier protein + NAD+ | cytoplasm | 1.3.1.9 | COBRAProtein119 | -
Butyryl acyl carrier proteinmalonyl acyl carrier proteinC acyltransferase decarboxylating | Butyryl acyl carrier protein + H + Malonyl acyl carrier protein => 3 Oxohexanoyl acyl carrier protein + acyl carrier protein + CO2 | cytoplasm | 2.3.1.41 | COBRAProtein363 | -
3R 3 Hydroxyhexanoyl acyl carrier proteinNADP oxidoreductase | 3 Oxohexanoyl acyl carrier protein + H + Nicotinamide adenine dinucleotide phosphate reduced => R 3 Hydroxyhexanoyl acp + NADP+ | cytoplasm | 1.1.1.100 | COBRAProtein307 or COBRAProtein308 | -
3R 3 Hydroxybutanoyl acyl carrier protein hydro lyase | R 3 Hydroxyhexanoyl acp => H2O + trans Hex 2 enoyl acp | cytoplasm | 4.2.1.58 | COBRAProtein305 or COBRAProtein306 | -
Hexanoyl acyl carrier proteinmalonyl CoA C acyltransferase | H + Nicotinamide adenine dinucleotide reduced + trans Hex 2 enoyl acp => Hexanoyl acyl carrier protein + NAD+ | cytoplasm | 1.3.1.9 | COBRAProtein119 | -
Hexanoyl acyl carrier proteinmalonyl acyl carrier protein C acyltransferase | H + Hexanoyl acyl carrier protein + Malonyl acyl carrier protein => 3 Oxooctanoyl acyl carrier protein + acyl carrier protein + CO2 | cytoplasm | 2.3.1.41 | COBRAProtein363 | -
3R 3 Hydroxyoctanoyl acyl carrier proteinNADP oxidoreductase | 3 Oxooctanoyl acyl carrier protein + H + Nicotinamide adenine dinucleotide phosphate reduced => R 3 Hydroxyoctanoyl acyl carrier protein + NADP+ | cytoplasm | 1.1.1.100 | COBRAProtein307 or COBRAProtein308 | -
3R 3 Hydroxybutanoyl acyl carrier protein hydro lyase | R 3 Hydroxyoctanoyl acyl carrier protein => H2O + trans Oct 2 enoyl acp | cytoplasm | 4.2.1.58 | COBRAProtein305 or COBRAProtein306 | -
Octanoyl acyl carrier proteinmalonyl CoA C acyltransferase | H + Nicotinamide adenine dinucleotide reduced + trans Oct 2 enoyl acp => NAD+ + Octanoyl acyl carrier protein | cytoplasm | 1.3.1.9 | COBRAProtein119 | -
3-oxoacyl-[acyl-carrier-protein] synthase (n-C12:1) | dec3eACP + H + Malonyl acyl carrier protein => 3oddec5eACP + acyl carrier protein + CO2 | cytoplasm | 2.3.1.41 | COBRAProtein25 or COBRAProtein363 | -
3-oxoacyl-[acyl-carrier-protein] reductase (n-C12:1) | 3oddec5eACP + H + Nicotinamide adenine dinucleotide phosphate reduced => 3hddec5eACP + NADP+ | cytoplasm | 1.1.1.100 | COBRAProtein308 or COBRAProtein307 | -
3-hydroxyacyl-[acyl-carrier-protein] dehydratase (n-C12:1) | 3hddec5eACP => H2O + t3ddec5eACP | cytoplasm | 4.2.1.61 | COBRAProtein305 | -
3-oxoacyl-[acyl-carrier-protein] synthase (n-C14:1) | Cis-dodec-5-enoyl-[acyl-carrier protein] (n-C12:1) + H + Malonyl acyl carrier protein => 3-oxo-cis-myristol-7-eoyl-[acyl-carrier protein] + acyl carrier protein + CO2 | cytoplasm | 2.3.1.41 | COBRAProtein25 or COBRAProtein363 | -
3-oxoacyl-[acyl-carrier-protein] reductase (n-C14:1) | 3-oxo-cis-myristol-7-eoyl-[acyl-carrier protein] + H + Nicotinamide adenine dinucleotide phosphate reduced => (R)-3-hydroxy-cis-myristol-7-eoyl-[acyl-carrier protein] + NADP+ | cytoplasm | 1.1.1.100 | COBRAProtein308 or COBRAProtein307 | -
3-hydroxyacyl-[acyl-carrier-protein] dehydratase (n-C14:1) | (R)-3-hydroxy-cis-myristol-7-eoyl-[acyl-carrier protein] => H2O + Trans-3-cis-7-myristoleoyl-[acyl-carrier protein] | cytoplasm | 4.2.1.61 | COBRAProtein305 | -
3-oxoacyl-[acyl-carrier-protein] synthase (n-C16:1) | H + Malonyl acyl carrier protein + Cis-tetradec-7-enoyl-[acyl-carrier protein] (n-C14:1) => 3-oxo-cis-palm-9-eoyl-[acyl-carrier protein] + acyl carrier protein + CO2 | cytoplasm | 2.3.1.41 | COBRAProtein25 or COBRAProtein363 | -
3-oxoacyl-[acyl-carrier-protein] reductase (n-C16:1) | 3-oxo-cis-palm-9-eoyl-[acyl-carrier protein] + H + Nicotinamide adenine dinucleotide phosphate reduced => (R)-3-hydroxy-cis-palm-9-eoyl-[acyl-carrier protein] + NADP+ | cytoplasm | 1.1.1.100 | COBRAProtein308 or COBRAProtein307 | -
3-hydroxyacyl-[acyl-carrier-protein] dehydratase (n-C16:1) | (R)-3-hydroxy-cis-palm-9-eoyl-[acyl-carrier protein] => H2O + Trans-3-cis-9-palmitoleoyl-[acyl-carrier protein] | cytoplasm | 4.2.1.61 | COBRAProtein305 | -
Acetyl CoA carbon dioxide ligase ADP forming | Acetyl_CoA + Carboxybiotin-carboxyl-carrier protein => Holo-carboxylase + Malonyl_CoA | cytoplasm | 6.4.1.2 | COBRAProtein8 and COBRAProtein11 and COBRAProtein10 and COBRAProtein9 and (COBRAProtein12 or COBRAProtein13) | -
biotin carboxyl carrier protein carbon dioxide ligase ADP forming | ATP + Holo-carboxylase + Bicarbonate => ADP + Carboxybiotin-carboxyl-carrier protein + H + Phosphate | cytoplasm | 6.3.4.14 | COBRAProtein8 and COBRAProtein11 and COBRAProtein10 and COBRAProtein9 and (COBRAProtein12 or COBRAProtein13) | -
b-ketoacyl synthetase (n-C14:0) | Acetyl_CoA + 17 H + 6 Malonyl_CoA + 12 Nicotinamide adenine dinucleotide phosphate reduced => 6 CO2 + 7 Coenzyme_A + 5 H2O + 12 NADP+ + tetradecanoate (n-C14:0) | cytoplasm | 2.3.1.41 | COBRAProtein25 or COBRAProtein363 | -
b-ketoacyl synthetase (n-C16:1) | Acetyl_CoA + 19 H + 7 Malonyl_CoA + 13 Nicotinamide adenine dinucleotide phosphate reduced => 7 CO2 + 8 Coenzyme_A + 6 H2O + Hexadecenoate (n-C16:1) + 13 NADP+ | cytoplasm | 2.3.1.41 | COBRAProtein25 or COBRAProtein363 | -
b-ketoacyl synthetase (palmitate, n-C16:0) | Acetyl_CoA + 20 H + 7 Malonyl_CoA + 14 Nicotinamide adenine dinucleotide phosphate reduced => 7 CO2 + 8 Coenzyme_A + 6 H2O + Hexadecanoate (n-C16:0) + 14 NADP+ | cytoplasm | 2.3.1.41 | COBRAProtein25 or COBRAProtein363 | -

Genes: COBRAProtein8, COBRAProtein11, COBRAProtein10, COBRAProtein9, COBRAProtein12, COBRAProtein13, COBRAProtein25, COBRAProtein119, COBRAProtein305, COBRAProtein306, COBRAProtein307, COBRAProtein308, COBRAProtein352, COBRAProtein363, COBRAProtein602, COBRAProtein526

Subsystem: Fatty acid biosynthesis